MIBiG BGC0002555: emerimicin V, emerimicin VI, emerimicin VII, emerimicin VIII and 2 more

Organism: Acremonium sp. (NCBI taxon 2046025)
Biosynthetic class: NRPS, Type I; PKS
Locus: MT050462.1, positions 1-64157
Annotation: completeness unknown, quality questionable.

Compounds
- emerimicin V: SMILES CC[C@@](C)(NC(=O)[C@H](CC(C)C)NC(=O)CNC(=O)[C@@](C)(CC)NC(=O)C(C)(C)NC(=O)C(C)(C)NC(=O)C(C)(C)NC(=O)[C@H](CC1=CC=CC=C1)NC(C)=O)C(=O)NC(C)(C)C(=O)N1C[C@H](O)C[C@H]1C(=O)NC(CCC(N)=O)C(=O)N[C@](C)(CC)C(=O)N1C[C@H](O)C[C@H]1C(=O)NC(C)(C)C(=O)N[C@H](CO)CC1=CC=CC=C1; bioactivity: antibacterial at 64.0 µg/mL, cytotoxic at 33.0 µg/mL; database ids npatlas:NPA033101
- emerimicin VI: SMILES CC[C@@](C)(NC(=O)[C@H](CC(C)C)NC(=O)CNC(=O)C(C)(C)NC(=O)C(C)(C)NC(=O)C(C)(C)NC(=O)C(C)(C)NC(=O)[C@H](CC1=CC=CC=C1)NC(C)=O)C(=O)NC(C)(C)C(=O)N1C[C@H](O)C[C@H]1C(=O)NC(CCC(N)=O)C(=O)N[C@](C)(CC)C(=O)N1C[C@H](O)C[C@H]1C(=O)NC(C)(C)C(=O)N[C@H](CO)CC1=CC=CC=C1; bioactivity: antibacterial at 64.0 µg/mL, cytotoxic at 33.0 µg/mL; database ids npatlas:NPA033102
- emerimicin VII: SMILES CC[C@@](C)(NC(=O)[C@H](CC(C)C)NC(=O)CNC(=O)[C@@](C)(CC)NC(=O)C(C)(C)NC(=O)C(C)(C)NC(=O)C(C)(C)NC(=O)[C@H](CC(C)C)NC(C)=O)C(=O)NC(C)(C)C(=O)N1C[C@H](O)C[C@H]1C(=O)NC(CCC(N)=O)C(=O)N[C@](C)(CC)C(=O)N1C[C@H](O)C[C@H]1C(=O)NC(C)(C)C(=O)N[C@H](CO)CC1=CC=CC=C1; database ids npatlas:NPA033103
- emerimicin VIII: SMILES CC[C@@](C)(NC(=O)[C@H](CC(C)C)NC(=O)CNC(=O)C(C)(C)NC(=O)C(C)(C)NC(=O)C(C)(C)NC(=O)C(C)(C)NC(=O)[C@H](CC(C)C)NC(C)=O)C(=O)NC(C)(C)C(=O)N1C[C@H](O)C[C@H]1C(=O)NC(CCC(N)=O)C(=O)N[C@](C)(CC)C(=O)N1C[C@H](O)C[C@H]1C(=O)NC(C)(C)C(=O)N[C@H](CO)CC1=CC=CC=C1; database ids npatlas:NPA033104
- emerimicin IX: SMILES CC[C@@](C)(NC(=O)[C@H](CC(C)C)NC(=O)CNC(=O)[C@@](C)(CC)NC(=O)C(C)(C)NC(=O)C(C)(C)NC(=O)C(C)(C)NC(=O)[C@@H](NC(C)=O)C(C)C)C(=O)NC(C)(C)C(=O)N1C[C@H](O)C[C@H]1C(=O)NC(CCC(N)=O)C(=O)N[C@](C)(CC)C(=O)N1C[C@H](O)C[C@H]1C(=O)NC(C)(C)C(=O)N[C@H](CO)CC1=CC=CC=C1; database ids npatlas:NPA033105
- emerimicin X: SMILES CC[C@@](C)(NC(=O)[C@H](CC(C)C)NC(=O)CNC(=O)C(C)(C)NC(=O)C(C)(C)NC(=O)C(C)(C)NC(=O)C(C)(C)NC(=O)[C@@H](NC(C)=O)C(C)C)C(=O)NC(C)(C)C(=O)N1C[C@H](O)C[C@H]1C(=O)NC(CCC(N)=O)C(=O)N[C@](C)(CC)C(=O)N1C[C@H](O)C[C@H]1C(=O)NC(C)(C)C(=O)N[C@H](CO)CC1=CC=CC=C1; database ids npatlas:NPA033106

Genes, in cluster order
- emeA (QNN94285.1; 430 aa, + strand): EmeA
- emeB (QNN94286.1; 18447 aa, - strand): EmeB. predicted role: biosynthetic; domain order PCP - Condensation_DCL - PKS_AT - PP-binding - Condensation_DCL - AMP-binding - PCP - Condensation_DCL - AMP-binding - PCP - Condensation_DCL - AMP-binding - PCP - Condensation_DCL - AMP-binding - PCP - Condensation_DCL - AMP-binding - PCP - Condensation_DCL - AMP-binding - PCP - Condensation_DCL - AMP-binding - PCP - Condensation_DCL - AMP-binding - PCP - Condensation_DCL - AMP-binding - PCP - Condensation_DCL - AMP-binding - PCP - Condensation_DCL - AMP-binding - PCP - Condensation_DCL - AMP-binding - PCP - Condensation_DCL - AMP-binding - PCP - Condensation_DCL - AMP-binding - PCP - Condensation_DCL - AMP-binding - PP-binding - TD
- emeC (QNN94287.1; 347 aa, + strand): EmeC. predicted role: biosynthetic, additional; domains 2OG-FeII_Oxy; EC 1.14.11.2

References: PMID 33617244, doi:10.1021/acs.jnatprod.0c01186